ADA (adenosine deaminase)
Signalling relations curated in SPIKE. Organism: Homo sapiens.

Upstream: CREB1 activates (+) ADA by transcription regulation. CREB1 TF target genes [Sherman 2010, PMID 20864035]
Upstream: E2F1 activates (+) ADA by transcription regulation. No evidance for e2f1 consensus sequence in the promoter. [Ma 2002, PMID 11888208] [Liontos 2009, PMID 19541929]
Upstream: NFIA regulates (effect not stated) ADA by transcription regulation [Maier 2005, PMID 15677472]
Interacts with: NR3C1 (IP) [PMID 16189514]; GRB2 (IP) [PMID 16189514]; ADORA1 (IP) [PMID 16713569]; ADORA2A (IP) [PMID 16189514]